Caption: The core components of providing optimal analgesia. Pain after surgery can have profound effects on patient recovery. However, the complete elimination of pain may also have untoward effects, as listed in the figure. Optimal analgesia after surgery is an approach to pain control that facilitates a positive patient experience through optimized patient comfort that facilitates functional recovery while minimizing adverse drug events
Paper: American Society for Enhanced Recovery (ASER) and Perioperative Quality Initiative (POQI) joint consensus statement on optimal analgesia within an enhanced recovery pathway for colorectal surgery: part 1—from the preoperative period to PACU. Matthew D. McEvoy, et al. Perioper Med (Lond). 2017;6:8. PMC5390366, Fig. 1
Pathway figure: The core components of providing optimal analgesia
